Phosphatidylglycerol biosynthesis in Escherichia coli O6:H1 (strain CFT073 / ATCC 700928 / UPEC)

Class: Phospholipid metabolism

Sub-pathway: phosphatidylglycerol from CDP-diacylglycerol
Step 1 of 2: CDP-diacylglycerol--glycerol-3-phosphate 3-phosphatidyltransferase, gene pgsA (c2325), UniProt P0ABF9, EC 2.7.8.5
  a CDP-1,2-diacyl-sn-glycerol + sn-glycerol 3-phosphate = a 1,2-diacyl-sn-glycero-3-phospho-(1'-sn-glycero-3'-phosphate) + CMP + H(+) [RHEA:12593]
  Location: Cell inner membrane; Multi-pass membrane protein
  Evidence for the pathway: by sequence model
